A drug

[Properties]
- Formula: C2553H4026N692O798S16
- Exact mass: 57659.1258
- Mol weight: 57694.51
- Type: Peptide
- Sequence: MGADDVVDSS KSFVMENFSS YHGTKPGYVD SIQKGIQKPK SGTQGNYDDD WKGFYSTDNK YDAAGYSVDN ENPLSGKAGG VVKVTYPGLT KVLALKVDNA ETIKKELGLS LTEPLMEQVG TEEFIKRFGD GASRVVLSLP FAEGSSSVEY INNWEQAKAL SVELEINFET RGKRGQDAMY EYMAQACAGN RVRRSVGSSL SCINLDWDVI RDKTKTKIES LKEHGPIKNK MSESPNKTVS EEKAKQYLEE FHQTALEHPE LSELKTVTGT NPVFAGANYA AWAVNVAQVI DSETADNLEK TTAALSILPG IGSVMGIADG AVHHNTEEIV AQSIALSSLM VAQAIPLVGE LVDIGFAAYN FVESIINLFQ VVHNSYNRPA YSPGHKTRPH MAPMTQTTSL KTSWVNCSNM IDEIITHLKQ PPLPLLDFNN LNGEDQDILM ENNLRRPNLE AFNRAVKSLQ NASAIESILK NLLPCLPLAT AAPTRHPIHI KDGDWNEFRR KLTFYLKTLE NAQAQQTTLS LAIF (Disulfide bridge: 187-202, 407-475)

[Efficacy]
- Antineoplastic, Immunotoxin

[Targets]
- IL3RA (CD123)

[Pathways of the targets]
- Apoptosis (hsa04210)
- Hematopoietic cell lineage (hsa04640)
- Pathways in cancer (hsa05200)

Name of this drug: Tagraxofusp (USAN/INN)
KEGG drug D11358
Also called: Tagraxofusp (genetical recombination) (JAN); Tagraxofusp-erzs; Elzonris (TN)

[Classification]
- Anatomical Therapeutic Chemical (ATC) classification > L ANTINEOPLASTIC AND IMMUNOMODULATING AGENTS > L01 ANTINEOPLASTIC AGENTS > L01X OTHER ANTINEOPLASTIC AGENTS > L01XX Other antineoplastic agents > L01XX67 Tagraxofusp
- USP drug classification > Antineoplastics > Molecular Target Inhibitors > Anti-CD123 Antibodies > Tagraxofusp
- Therapeutic category of drugs in Japan > 4  Agents affecting cellular function > 42  Antineoplastics > 429  Miscellaneous > 4291  Other Antitumors
- Target-based classification of drugs > Signaling molecules and receptors > Cytokine receptors > Interleukin receptors > IL3RA (CD123)
- New drug approvals in the USA [br08319.html] > New molecular entities and new therapeutic biological products
- New drug approvals in Europe [br08329.html] > European public assessment reports (EPAR) authorised medicine
- New drug approvals in Japan [br08318.html] > Drugs with new active ingredients
- New drug approvals in the USA, Europe and Japan [br08328.html] > Approval dates by FDA, EMA and PMDA

[Comment]
- Fusion protein, diphteria toxin-interleukin 3
- Treatment of blastic plasmacytoid dendritic cell neoplasm (CD123-directed)
- Therapeutic category: 4291
- ATC code: L01XX67
- Product: D11358<JP/US>

[Cross-references]
- CAS: 2055491-00-2
- PubChem: 384585336
